CDP-4-dehydro-3,6-dideoxy-D-glucose biosynthesis

Organisms with evidence: Yersinia pseudotuberculosis, Yersinia enterocolitica (type O:8)
Source: MetaCyc
The source copy stores no step order; order and directions below are inferred from shared metabolites.

Steps:
1. H+ + α-D-glucopyranose 1-phosphate + CTP <=> CDP-α-D-glucose + diphosphate (EC 2.7.7.33; 2.7.7.33-RXN)
   enzyme: α-D-glucose-1-phosphate cytidylyltransferase [Yersinia pseudotuberculosis], encoded by ascA (Q57430); activated by Mg2+ (allosteric), Mn2+ (allosteric), Co2+ (allosteric)
   enzyme: alpha-D-glucose-1-phosphate cytidylyltransferase [Yersinia enterocolitica (type O:8)], encoded by ddhA (Q56860)
2. CDP-α-D-glucose => H2O + CDP-4-dehydro-6-deoxy-α-D-glucose (EC 4.2.1.45; CDP-GLUCOSE-46-DEHYDRATASE-RXN)
   enzyme: CDP-D-glucose-4,6-dehydratase [Yersinia pseudotuberculosis], encoded by ascB (Q57329); cofactors: NAD+
   enzyme: CDP-D-glucose-4,6-dehydratase [Yersinia enterocolitica (type O:8)], encoded by ddhB (A1JNA2)
3. CDP-4-dehydro-6-deoxy-α-D-glucose + NAD(P)H + H+ => CDP-4-dehydro-3,6-dideoxy-α-D-glucose + NAD(P)+ + H2O (EC 1.17.1.1; 1.17.1.1-RXN)
   enzyme: CDP-4-dehydro-6-deoxyglucose reductase [Yersinia pseudotuberculosis], encoded by ascC (Q57174) + ascD (YPTB0998); cofactors: a [2Fe-2S] iron-sulfur cluster, FAD, pyridoxamine 5'-phosphate

Genes (6): ascA, ddhA, ascB, ddhB, ascC, ascD

Identifier: PWY-5833
Synonyms: CDP-3,6-dideoxyhexose biosynthesis
Pathway class: CDP-sugar Biosynthesis
Part of: superpathway of CDP-glucose-derived O-antigen building blocks biosynthesis
Expected taxonomic range: Enterobacterales
